One subsystem of Published model iPP668, a genome-scale metabolic model of an organism that the file does not name: 17 reactions.
The model file names no subsystems; reactions are grouped by the subsystem or pathway that their identifiers have in BiGG, VMH, KEGG or MetaCyc, so a group may be only a fragment of its pathway.

reaction | equation | compartment | EC | gene rule | PMID
Aldehyde dehydrogenase  acetylaldehyde  NAD   mitochondrial | acald + h2o + nad -> ac + 2 h + nadh | mitochondria | 1.2.1.3, 1.2.1.5 | - | -
Enolase | 2pg <-> h2o + pep | cytoplasm | 4.2.1.11 | - | -
Pyruvate kinase | adp + h + pep -> atp + pyr | cytoplasm | 2.7.1.40 | - | -
Glucose 6 phosphate isomerase | g6p-B <-> f6p | cytoplasm | 5.3.1.9 | - | -
Phosphofructokinase | atp + f6p -> adp + fdp + h | cytoplasm | 2.7.1.11 | - | -
Fructose-bisphosphate aldolase | fdp <-> dhap + g3p | cytoplasm | 4.1.2.13 | - | -
Triose-phosphate isomerase | dhap <-> g3p | cytoplasm | 5.3.1.1 | - | -
Glyceraldehyde-3-phosphate dehydrogenase | g3p + nad + pi <-> 13dpg + h + nadh | cytoplasm | 1.2.1.12, 1.2.1.59 | - | -
Diphosphoglyceromutase | 13dpg <-> 23dpg + h | cytoplasm | 5.4.2.4 | - | -
Phosphoglycerate kinase | 3pg + atp <-> 13dpg + adp | cytoplasm | 2.7.2.3 | - | -
Fructose-bisphosphatase | fdp + h2o -> f6p + pi | cytoplasm | 3.1.3.11 | - | -
Glucose-6-phosphate isomerase | g6p <-> f6p | cytoplasm | 5.3.1.9 | - | -
Glycogen phosphorylase | glycogen + pi -> g1p | cytoplasm | - | - | -
Hexokinase (D-glucose:ATP) | atp + glc-D -> adp + g6p + h | cytoplasm | 2.7.1.1, 2.7.1.2 | - | -
Malate dehydrogenase  peroxisomal | mal-L + nad <-> h + nadh + oaa | glyoxysome | 1.1.1.299, 1.1.1.37 | - | -
Pyruvate dehydrogenase | coa + nad + pyr -> accoa + co2 + nadh | mitochondria | 1.2.1, 1.2.1.51, 1.2.4.1 | - | -
Phosphoglycerate mutase | 2pg <-> 3pg | cytoplasm | 5.4.2.1, 5.4.2.11, 5.4.2.12 | - | -

Subsystem: Glycolysis / Gluconeogenesis